Organisms with evidence: Actinoalloteichus caeruleus
Source: MetaCyc
The source copy stores no step order; order and directions below are inferred from shared metabolites.

Steps:
1. L-tyrosine-S-[NovH protein] + oxygen + NADPH + H+ => (R)-β-hydroxy-L-tyrosine-S-[NovH protein] + NADP+ + H2O (EC 1.14.13.-)
   enzyme: L-tyrosine-[NovH-protein] β-hydroxylase [Actinoalloteichus caeruleus], encoded by novI (Q9L9F9); cofactors: heme b
   follows step 5
2. (R)-β-hydroxy-L-tyrosine-S-[NovH protein] + NADP+ => β-oxo-L-tyrosine-S-[NovH protein] + NADPH + H+ (EC 1.1.1.-)
   enzyme: β-hydroxy-L-tyrosine-[NovH] dehydrogenase [Actinoalloteichus caeruleus], encoded by novK (Q9L9F7) + novJ (Q9L9F8)
3. β-oxo-L-tyrosine-S-[NovH protein] + oxygen + NADPH + H+ => 2'-hydroxy-β-oxo-L-tyrosine-S-[NovH protein] + NADP+ + H2O (EC 1.14.13.-)
   no enzyme is linked to this step in the database
4. 2'-hydroxy-β-oxo-L-tyrosine-S-[NovH protein] => 3-amino-4,7-dihydroxy-coumarin + a NovH peptidyl-carrier protein + H+
   no enzyme is linked to this step in the database
5. a NovH peptidyl-carrier protein + L-tyrosine + ATP => L-tyrosine-S-[NovH protein] + AMP + diphosphate
   enzyme: NovH peptidyl-carrier protein [Actinoalloteichus caeruleus], encoded by novH (Q9L9G0)

Genes (4): novI, novK, novJ, novH

Pathway name: 3-amino-4,7-dihydroxy-coumarin biosynthesis

Identifier: PWY-7304
Pathway class: Coumarins Biosynthesis
Part of: superpathway of novobiocin biosynthesis
Expected taxonomic range: Actinobacteria
